Ligand: Epo
Organism: Mus musculus
Protein name: Erythropoietin

Receptors in cell-cell communication lists:
1. Epor (Erythropoietin receptor): listed by Baccin 2020, CellChatDB v2, CellTalkDB, ConnectomeDB2025, LIANA mouse consensus, NicheNet v1, OmniPath ligrecextra, Skelly 2018; EPO signalling; secreted signaling; KEGG: mmu04060; stimulation; secreted ligand; curators' verdict: not expressed; PMID 9442088, 10318834, 11124255, 9808045, 16982323, 15358619, 9030560, 17145710, 9974393, 17327410, 2163696, 29997244, 18586265, 8662939, 21889455, 9774108, 23331499
2. Ephb4 (Ephrin type-B receptor 4): listed by ConnectomeDB2025, LIANA mouse consensus, NicheNet v1; inferred from the human pair; predicted; PMID 26481148
3. Crlf3 (Cytokine receptor-like factor 3): listed by ConnectomeDB2025, LIANA mouse consensus; inferred from the human pair; PMID 37168680
4. Kit (Mast/stem cell growth factor receptor Kit): listed by NicheNet v1; predicted
5. Mpl (Thrombopoietin receptor): listed by CellTalkDB; PMID 8628315